# CLBA1
Organism: Homo sapiens
Identifier: Q96F83
Protein name: Uncharacterized protein CLBA1

Regulation collected from pathway and interaction resources:
1. AR (Androgen receptor) regulates transcription of CLBA1 [HTRIdb; PMID 20610535]

Intercellular roles and location: intracellular